Ortholog: taste receptor type 2
KEGG ortholog K08474
Symbol: TAS2R

[Pathways]
* Taste transduction (map04742)

[Diseases]
* Alcohol dependence (H01611)

[Functional classification]
* KEGG Orthology (KO) > Brite Hierarchies > Protein families: signaling and cellular processes > G protein-coupled receptors
* G protein-coupled receptors > Others > Chemoreception > Taste

[Genes in model organisms]
* Homo sapiens (human): TAS2R39, TAS2R40, TAS2R41, TAS2R43, TAS2R31, TAS2R45, TAS2R46, TAS2R30, TAS2R19, TAS2R20, TAS2R50, TAS2R60, TAS2R42, TAS2R3, TAS2R4, TAS2R16, TAS2R1, TAS2R9, TAS2R8, TAS2R7, TAS2R13, TAS2R10, TAS2R14, TAS2R5, TAS2R38
* Mus musculus (house mouse): Tas2r116, Gm725, Tas2r139, Tas2r136, Tas2r117, Tas2r123, Tas2r115, Tas2r102, Tas2r104, Tas2r106, Tas2r107, Tas2r109, Tas2r110, Tas2r113, Tas2r114, Tas2r118, Tas2r120, Tas2r121, Tas2r124, Tas2r125, Tas2r126, Tas2r129, Tas2r130, Tas2r131, Tas2r134, Tas2r135, Tas2r138, Tas2r143, Tas2r144, Tas2r140, Tas2r105, Tas2r108, Tas2r119, Tas2r137, Tas2r122, Tas2r103
* Rattus norvegicus (rat): Tas2r110, Tas2r136, Tas2r116, Tas2r106, Tas2r104, Tas2r117, Tas2r129, Tas2r113, Tas2r103, Tas2r131, Tas2r126, Tas2r123, Tas2r134, Tas2r7l, Tas2r137, Tas2r138, Tas2r144, Tas2r102, Tas2r143, Tas2r135, Tas2r108, Tas2r139, Tas2r140, Tas2r130, Tas2r120, Tas2r124, Tas2r125, Tas2r109, Tas2r119, Tas2r118, Tas2r107, Tas2r114, Tas2r121, Tas2r13, Tas2r105
* Danio rerio (zebrafish): tas2r200.2, tas2r200.1, tas2r202

[Cross-references]
* GO: 0008527
* TC: 9.A.14.17

[References]
* Conte C et al. Identification and characterization of human taste receptor genes belonging to the TAS2R family. Cytogenet Genome Res 98:45-53 (2002) doi:10.1159/000068546
